ACB1 (SGD:S000003269)
GO-CAM causal activity model. Organism: Saccharomyces cerevisiae S288C.

Annotated activities:
- ACB1 has long-chain fatty acyl-CoA binding [mutant phenotype: PMID 11294913]
- ACB1 acts in very long-chain fatty acid biosynthetic process [mutant phenotype: PMID 11294913]
Other statements:
- ACB1 (located in cytoplasm) [high throughput direct assay: PMID 14562095]
- ACB1 (located in cytosol) [high throughput direct assay: PMID 26928762]
- ACB1 (located in extracellular region) [direct assay: PMID 20156967]
- ACB1 (located in nucleus) [high throughput direct assay: PMID 14562095]